Granulosa cell response to luteinizing hormone is partly mediated by YAP1-dependent induction of amphiregulin
The granulosa cell response to luteinizing hormone is partly mediated by YAP1-dependent induction of amphiregulin. Philippe Godin, et al. Cell Commun Signal. 2022;20:72. PMC9137176, F7

The Hippo pathway plays an essential role in the regulation of the LH cascade. Early events: Following binding of LH to its receptor, CREB is activated and YAP1 is recruited in proximity to the transcription start site of the Areg promoter. The latter contributes to the rapid upregulation of Areg in response to the LH stimulus. High extracellular levels of AREG contribute to the activation of the EGFR and downstream ERK1/2 pathway, and to the regulation of several LH-dependent genes. Delayed events: Granulosa cell stimulation by LH subsequently activates the Hippo pathway, resulting in YAP1 phosphorylation through a PKA-dependent mechanism. This Hippo activation is thought to be necessary for the transient expression pattern of Areg and for prolonged LH effects. Dashed arrows indicate a relation for which unidentified intermediate effectors may be involved. Created with BioRender.com

Automatic matches of the figure's words to Homo sapiens gene names (unchecked): LHCGR, YAP1, AREG, EGFR, GC
Automatic matches of the figure's words to Mus musculus gene names (unchecked): Lhcgr, ac, Yap1, Areg, Egfr, Gc
